6-anilino-5,8-quinolinedione
Mus musculus, Comparative Toxicogenomics Database, MeSH C041715

6-anilino-5,8-quinolinedione results in decreased secretion of protein:
- Il4, Il5 (PMID 16533816)
